A lipid-related gene of Saccharomyces cerevisiae S288c (LIPID MAPS Proteome Database).

EC Number: 3.1.3.43
Catalytic Activity: [Pyruvate dehydrogenase (acetyl-transferring)] phosphate + H(2)O = [pyruvate dehydrogenase (acetyl-transferring)] + phosphate.
Disruption Phenotype: Confers rapamycin-sensitivity. {ECO:0000269 PubMed:17002782}.
Function: Catalyzes the dephosphorylation and concomitant reactivation of the E1 alpha subunit (PDA1) of the pyruvate dehydrogenase complex. Required for efficient mitophagy in stationary phase cells. {ECO:0000269 PubMed:17002782, ECO:0000269 PubMed:17166847, ECO:0000269 PubMed:18180296}.
Similarity: Contains 1 PP2C-like domain. {ECO:0000305}.
Subcellular Location: Mitochondrion intermembrane space. Mitochondrion matrix.
Subunit: Interacts with PRO2. {ECO:0000269 Ref.4}.
GO function: protein serine/threonine phosphatase activity (IDA); [pyruvate dehydrogenase (lipoamide)] phosphatase activity (IEA)
GO process: macroautophagy (IGI); mitochondrion degradation (IMP); positive regulation of catalytic activity (IMP); protein dephosphorylation (IMP)
GO component: mitochondrial intermembrane space (IDA); mitochondrial matrix (IDA)
Domains: Protein phosphatase 2C; Protein phosphatase 2C (PP2C)-like domain

Together, these records describe PTC6, type 2C protein phosphatase PTC6 (Saccharomyces cerevisiae S288c).